# YwzG regulon

Organism: Streptococcus gordonii str. Challis substr. CH1
Source: RegPrecise 3
Regulator type: Transcription factor
Regulation mode: repressor
Size: 3 genes in 1 operons
Method: comparative genomics reconstruction; positions are relative to the first gene's start codon

Regulated operons:
- ywzG-lp_3217-lp_3218. Site: TATATAAAATTTTTATATA at -110 (score 7.1). Genes: ywzG (SGO_0052): Predicted transcriptional regulator, PadR family; lp_3217 (SGO_0051): Predicted integral membrane protein; lp_3218 (SGO_0050): Conserved hypothetical protein.

Biological process: Transport
Regulator family: PadR
Regulator locus tag: SGO_0052
Regulog: YwzG - Streptococcaceae
